AP3D1-AP3S1 complex

Organism: Homo sapiens

Subunits:
AP-3 complex subunit delta-1 (AP3D1, UniProt O14617). Part of the AP-3 complex, an adaptor-related complex which is not clathrin-associated. The complex is associated with the Golgi region as well as more peripheral structures. It facilitates the budding of vesicles from the Golgi membrane and may be directly involved in trafficking to lysosomes. In concert with the BLOC-1 complex, AP-3 is required to target cargos into vesicles assembled at cell bodies for delivery into neurites and nerve terminals.
AP-3 complex subunit sigma-1 (AP3S1, UniProt Q92572). Part of the AP-3 complex, an adaptor-related complex which is not clathrin-associated. The complex is associated with the Golgi region as well as more peripheral structures. It facilitates the budding of vesicles from the Golgi membrane and may be directly involved in trafficking to lysosomes. In concert with the BLOC-1 complex, AP-3 is required to target cargos into vesicles assembled at cell bodies for delivery into neurites and nerve terminals.